flumetralin
Chrysemys picta, Comparative Toxicogenomics Database, MeSH C000617134

Interactions in context:
- flumetralin binds to and results in increased activity of ESR1 protein (PMID 33049310)
- flumetralin binds to and results in increased activity of THRA protein (PMID 33049310)
